carnosol
Rattus norvegicus, Comparative Toxicogenomics Database, MeSH C068623

Interactions in context:
- carnosol inhibits the reaction [Oxygen deficiency results in increased expression of ICAM1 protein] (PMID 20740350)
- carnosol inhibits the reaction [Oxygen deficiency results in increased expression of and results in increased secretion of IL6 protein] (PMID 20740350)
- carnosol inhibits the reaction [Cadmium Chloride results in increased expression of JUN mRNA] (PMID 15252869)
- carnosol inhibits the reaction [Oxygen deficiency results in increased activity of MPO protein] (PMID 20740350)
- carnosol inhibits the reaction [Oxygen deficiency results in decreased activity of SOD1 protein] (PMID 20740350)

Effects on cell and tissue processes:
- carnosol inhibits the reaction [Oxygen deficiency results in decreased superoxide dismutase activity], in Lung (PMID 20740350)
